MAPK/ERK/ETS signaling pathway in clear cell renal carcinoma
High expression level of MMP9 is associated with poor prognosis in patients with clear cell renal carcinoma. Haitao Niu, et al. PeerJ. 2018;6:e5050. PMC6035719, F6

In ccRCC, Rap1 activates the B-Raf, Raf kinase phosphorylates and activates MEK. MEK phosphorylates and activates ERK. The MAPK/ERK pathway regulates the activities of several transcription factors including ETS. ETS transcription factor can bound to MMP9promoter and active MMP9.
